Aryl hydrocarbon receptor nuclear translocator (ARNT, UniProt P27540)

Organism: Homo sapiens

Function
Required for activity of the Ah (dioxin) receptor. This protein is required for the ligand-binding subunit to translocate from the cytosol to the nucleus after ligand binding. The complex then initiates transcription of genes involved in the activation of PAH procarcinogens. The heterodimer with HIF1A or EPAS1/HIF2A functions as a transcriptional regulator of the adaptive response to hypoxia.

Reactions it takes part in
AHR-ligand + Aryl hydrocarbon receptor nuclear translocator => AHR-ligand-ARNT

Regulation
Heat shock protein HSP 90-alpha activates (+) Aryl hydrocarbon receptor nuclear translocator